# MLST8
Organism: Homo sapiens
Identifier: Q9BVC4
Protein name: Target of rapamycin complex subunit LST8

Regulation collected from pathway and interaction resources:
1. MTOR (Serine/threonine-protein kinase mTOR) acts on MLST8 [ARN, DIP, HINT, HPRD, InnateDB, IntAct, KEGG, PhosphoPoint, SPIKE, Wang; PMID 12408816, 12718876, 15066126, 15268862, 16919458, 17277771, 17461779, 18030348, 18614546, 20562859, 23636326, 26348909, 26678875, 27909983, 29236692, 29567957, 31601764, 33158864, 33961781, 34519268, 34519269, 35926713, 36533617, 36697823]
2. RHEB (GTP-binding protein Rheb) activates MLST8 [ACSN, ARN, InnateDB, KEGG, SPIKE, Wang; PMID 12906785, 15854902, 16636147, 17604271, 18466115, 19143635, 19299511, 15878852, 17470430, 12718876]
3. PRKCA (Protein kinase C alpha type) acts on MLST8 [ACSN; PMID 18851840, 20027184, 21474067]
4. TSC1 (Hamartin) activates MLST8 [InnateDB, Wang; PMID 18411301]
5. TSC2 (Tuberin) activates MLST8 [InnateDB, Wang; PMID 18411301]
6. Signalling regulators without a cited paper, each activates MLST8: AKT1, AKT2 [Wang]
7. Signalling regulators without a cited paper, each inhibits MLST8: RRAGA, RRAGB, RRAGC, RRAGD [Wang]
8. Binding partners, no direction known: AKT1S1 [HINT, Wang; PMID 29236692]; MAPKAP1 [HINT, InnateDB, Wang; PMID 17461779, 29567957, 33158864, 34519268, 35926713, 16919458]; PRR5 [InnateDB, Wang; PMID 17461779]; RICTOR [HINT, InnateDB, Lit-BM-17, Wang; PMID 17461779, 18505677, 21376236, 16919458, 17599906, 18030348, 18925875, 17565979, 22084251]

Intercellular roles and location: intracellular
NetPath pathways: Kit Receptor